# TCX2 regulon

Organism: Arabidopsis thaliana
Source: AGRIS AtRegNet

Targets (3):
- REV (AT5G60690), Homeobox-leucine zipper family protein / lipid-binding START domain-containing protein: direct, Taylor-Teeples et al. 2014, PMID 25533953
- NAC101 (AT5G62380), NAC-domain protein 101: direct, Taylor-Teeples et al. 2014, PMID 25533953
- AT5G60720, electron transporter, putative (Protein of unknown function, DUF547): direct, Taylor-Teeples et al. 2014, PMID 25533953

Regulator gene: AT4G14770, TESMIN/TSO1-like CXC 2
